15-dehydro-prostaglandin F3alpha (cpd48107) in ModelSEED biochemistry

formula C20H29O5, charge -1, mass 349.446; SMILES CC/C=C\CC(=O)/C=C/[C@@H]1[C@@H](C/C=C\CCCC(=O)[O-])[C@@H](O)C[C@H]1O; InChIKey SFIPKPLIAIHFIN-SSOCHGBASA-M

Synonyms: 15-dehydro-PGF3alpha; 15-keto-PGF3alpha; 15-keto-prostaglandin F3alpha

MetaCyc CPD-26016

Formed in:
- NAD + Prostaglandin F3alpha <=> NADH + H+ + 15-dehydro-prostaglandin F3alpha (rxn57134)
Consumed in:
- NADPH + H+ + 15-dehydro-prostaglandin F3alpha => NADP + 15-dehydro-13,14-dihydro-prostaglandin F3alpha (rxn58975)